Pathway figure: Lipotoxic UPR induces hepatic cell death
Paper: How does hepatic lipid accumulation lead to lipotoxicity in non-alcoholic fatty liver disease?. Yana Geng, et al. Hepatol Int. 2021 Feb;15(1):21-35. PMC7886759, F3
Text mining of the figure suggests these Homo sapiens genes: TRAF2, EIF2A, ATF3, BCL2

Caption: Lipotoxic UPR induces hepatic cell death. Under lipotoxic condition, several factors are implicated in the occurrence of ER stress, including disrupted ER-to-Golgi protein trafficking, altered ER membrane composition and stiffness, impaired VLDL-TG assembly and the change of Ca2+ gradient by the decreased level of SERCA2 activity. PERK is activated and leads to the phosphorylation of eIF2α, subsequently causes the activation of downstream ATF3- and CHOP-related apoptotic signaling pathways. IRE1α could also be activated by toxic lipids, thus stimulates TRAF2/ASK1/JNK signaling pathway. On the other hand, spliced XBP1 mediates adaptive UPR, which aims to alleviate ER stress. Together with apoptotic UPR, the massive efflux of Ca2+ from ER could result in mitochondrial dysfunction and the initiation of apoptotic cell death. VLDL very-low-density lipoprotein, SERCA2 sarco/endoplasmic reticulum Ca2+-ATPase 2, ATF3 activating transcription factor 3, ASK1 apoptosis signal-regulating kinase 1, CHOP C/EBP homologous protein, DR5 death receptor 5, DP5 death protein 5, eIF2α eukaryotic initiation factor 2α, TRAF2 TNF receptor-associated factor 2, IRE1α inositol-requiring kinase 1α, JNK c-Jun N-terminal kinase, PERK double-stranded RNA-dependent protein kinase-like ER kinase, PUMA p53 upregulated modulator of apoptosis, sXBP1 spliced X-Box Binding Protein 1
